The Hippo pathway in the pathogenesis of inflammatory bowel disease
The role of the Hippo pathway in the pathogenesis of inflammatory bowel disease. Zhuo Xie, et al. Cell Death Dis. 2021 Jan;12(1):79. PMC7804279, F2

Cytoplasmic YAP/TAZ inhibits WNT target gene expression via DVL phosphorylation and β-catenin activation, whereas nuclear YAP promotes WNT signalling by cooperating with β-catenin. YAP/TAZ may also be activated by activated β-catenin. MST1 and YAP can indirectly inhibit the regulatory subunit IKKγ, leading to the inhibition of NF-κB. Besides, YAP and NF-κB can both inhibit and activate each other indirectly in different situations. In addition, YAP/TAZ may activate Notch signalling through transcriptional regulation. Arrows and blunt ends indicate activation and repression, respectively. The dotted line represents the indirect regulation. Fz, frizzled; LRP, low-density lipoprotein receptor-related protein; DVL, dishevelled; β-cat, β-catenin; TCF, T-cell factor; MST1/2, mammalian sterile 20-like 1/2; SAV1, salvador; LATS1/2, large tumour suppressor homologue 1/2; MOB1A/B, MOB kinase activator 1A/B; YAP, yes-associated protein; TAZ, transcriptional co-activator with PDZ-binding motif; TEAD, TEA domain family member; NF-κB, nuclear factor NF-κB; IKK, IκB kinase; IκBα, NF-κB inhibitor; ADAM, ADAM-family metalloproteases; γ-sec, γ-secretase; NICD, Notch intracellular domain; CSL, CBF1, Su(H) and LAG-1; Co-R, co-repressor; Mam, mastermind.

Possible Homo sapiens genes, matched automatically to the figure's text: LATS1, LATS2, TF
